SCYL1
Type: protein
Organism: Homo sapiens
Identifier: Q96KG9
Protein name: N-terminal kinase-like protein

Curated causal relations that act on it:
AKT1 (RAC-alpha serine/threonine-protein kinase) up-regulates the activity of SCYL1 by phosphorylation at Thr469 (STRHRVLtSAFSRAT).
  Evidence (PMID 24769208; Homo sapiens, HeLa cell): In previous work, we demonstrated that TEIF (transcriptional element-interacting factor) distributes in the centrosomes and regulates centrosome status under both physiologic and pathologic conditions. A consensus motif for Akt phosphorylation (RHRVLT) proved to be involved in centrosomal TEIF localization, and the 469-threonine of this motif may be phosphorylated by Akt both in vitro and in vivo. Elimination of this phosphorylated site on TEIF caused reduced centrosome distribution and centrosome splitting or amplification.